Relations of Homo sapiens CD48 in Comparative Toxicogenomics Database, through Pathway Commons
Gene-to-gene relations here were derived automatically, often by joining two papers through a shared chemical. They need not mean that one gene acts on the other.

CD48 is affected by (-)-demecolcine [PMID 23649840]; Aflatoxin B2 alpha [PMID 30157460]; CGP 52608 [PMID 28238834]; Manganese [PMID 17175027]; S-(1,2-dichlorovinyl)-L-cysteine [PMID 35811015]; Vincristine [PMID 23649840]; all-trans-retinoic acid [PMID 33167477]; benzo[a]pyrene [PMID 27901495]; benzoates [PMID 29472718]; beta-naphthoflavone [PMID 32858204]; carbamazepine [PMID 25979313]; cisplatin [PMID 27594783]; diuron [PMID 25152437, 35967413]; fonofos [PMID 22847954]; lipopolysaccharide [PMID 27339419, 35811015]; manganese(II) chloride [PMID 17175027]; methotrexate [PMID 17400583]; methyl methanesulfonate [PMID 23649840]; nickel atom [PMID 24768652, 25583101]; paracetamol [PMID 21420995, 33387578]; parathion [PMID 22847954]; sodium arsenite [PMID 28589171]; terbufos [PMID 22847954].
CD48 is in a complex with RORA.